Organism: Orientia tsutsugamushi (strain Boryong) (Rickettsia tsutsugamushi)

Sub-pathway: glycine from L-serine
Step 1 of 1: Serine hydroxymethyltransferase, gene glyA (OTBS_0253), UniProt A5CCC4, EC 2.1.2.1
  (6R)-5,10-methylene-5,6,7,8-tetrahydrofolate + glycine + H2O = (6S)-5,6,7,8-tetrahydrofolate + L-serine [RHEA:15481]
  Cofactors: pyridoxal 5'-phosphate
  Location: Cytoplasm
  Function: Catalyzes the reversible interconversion of serine and glycine with tetrahydrofolate (THF) serving as the one-carbon carrier. This reaction serves as the major source of one-carbon groups required for the biosynthesis of purines, thymidylate, methionine, and other important biomolecules. Also exhibits THF-independent aldolase activity toward beta-hydroxyamino acids, producing glycine and aldehydes, via a retro-aldol mechanism.
  Evidence for the pathway: by sequence model

Pathway: glycine biosynthesis (amino-acid biosynthesis) in Orientia tsutsugamushi (strain Boryong) (Rickettsia tsutsugamushi).
